L13_leader regulon
Geobacillus kaustophilus HTA426, RegPrecise 3

Biological process: Ribosome biogenesis
Regulator family: RF00555
Regulog: L13_leader - Bacillales
Regulator type: RNA regulatory element
Size: 2 genes in 1 operons
Method: comparative genomics reconstruction; positions are relative to the first gene's start codon

Regulated operons:
- rplM-rpsI. Element: GCATGTATTTTCCAC... at -94 (score 27.4). Genes: rplM (GK0139): 50S ribosomal protein L13; rpsI (GK0140): SSU ribosomal protein S9p (S16e).
